O-phosphonato-L-homoserine(2-) (Homo sapiens): relations recorded in Recon X
These relations were computed from reaction records, so a cited paper may support only one of the underlying steps.

O-phosphonato-L-homoserine(2-) is used to produce L-threonine.